MNXR205137: reaction in the MetaNetX namespace

Reaction: sn-glycerol 3-phosphocholine + Fatty-Acid-Ld-Pc-Pool = lysophosphatidylcholine + H2O
Not balanced or not checked.
Compounds:
- sn-glycerol 3-phosphocholine (MNXM1369256; chebi:16870), C8H20NO6P, charge 0, SMILES C[N+](C)(C)CCOP(=O)([O-])OC[C@H](O)CO
- Fatty-Acid-Ld-Pc-Pool (MNXM1563675; vmhM:HC02066), CHO2*, charge 0, SMILES [*]C(=O)O
- lysophosphatidylcholine (MNXM1564021; vmhM:lpchol_hs), C9H20NO7P*, charge 1, SMILES [*]C(=O)OC[C@@H](O)COP(=O)(O)OCC[N+](C)(C)C
- H2O (WATER; mnx:WATER), H2O, charge 0, SMILES [H]O[H]

The same reaction in each source database:
- VMH HMR_0633: Water + lysophosphatidylcholine => sn-Glycero-3-phosphocholine + Fatty-Acid-Ld-Pc-Pool
